Organism: Homo sapiens
Source: miRTarBase
Content: experimentally tested microRNA to target interactions; genes are those of the organism named

Repressed targets with strong evidence (9):
- USP3 (ubiquitin specific peptidase 3): Luciferase reporter assay, qRT-PCR, Western blotting (site AGUUCUCACUUUGAGGCACAUU); PMID 32918360
- UBA7 (ubiquitin like modifier activating enzyme 7): Luciferase reporter assay, qRT-PCR, Western blot (site CATTGGTTTGAGAAAGGCACATATT, CATTGGTTTGAGAAAAATGTGCGTT); PMID 27235675
- HOXA-AS3 (HOXA cluster antisense RNA 3): Luciferase reporter assay, Western blotting, Immunofluorescence, qRT-PCR, Flow cytometry, Immunocytochemistry (ICC); PMID 33643896
- LBX2-AS1 (LBX2 antisense RNA 1): Luciferase reporter assay, Western blotting (site CGGGUCUCCGGCCUCAAUCGCCU); PMID 33342041
- EPAS1 (endothelial PAS domain protein 1): Luciferase reporter assay, Immunohistochemistry (IHC), qRT-PCR; PMID 34230481
- NCSTN (nicastrin): Luciferase reporter assay, ELISA (site ccaggcccUCAGAUGGGCACAUu); PMID 25100943
- E2F2 (E2F transcription factor 2): Luciferase reporter assay, Western blotting (site CCAGGAAACUUCCCAGCCCCACC); PMID 33342041
- NOTCH1 (notch receptor 1): Luciferase reporter assay, Western blotting, Immunofluorescence, qRT-PCR, Flow cytometry, Immunocytochemistry (ICC); PMID 33643896
- RAB18 (RAB18, member RAS oncogene family): Luciferase reporter assay, qRT-PCR, Western blot; PMID 27451075

Weak evidence from CLASH, PMID 23622248 (4):
TRIM23, PCCA, BCDIN3D, DRG1

Weak evidence from HITS-CLIP, PMID 19536157 (1):
LETM2

Weak evidence from HITS-CLIP, PMID 21572407 (2):
- DNAJC18 (DnaJ heat shock protein family (Hsp40) member C18)
- TIPE1 (TNF alpha induced protein 8 like 1)

Weak evidence from HITS-CLIP, PMID 23313552 (7):
CAMSAP1, IGSF9B, LYPD3, LYRM7, MOGAT1, REL, RHOH

Weak evidence from HITS-CLIP, PMID 23824327 (8):
- CCNI (cyclin I)
- CD36 (CD36 molecule (CD36 blood group))
- DYRK1A (dual specificity tyrosine phosphorylation regulated kinase 1A)
- FKBP9 (FKBP prolyl isomerase 9)
- PCCB (propionyl-CoA carboxylase subunit beta)
- PCLAF (PCNA clamp associated factor)
- PRKD2 (protein kinase D2)
- PRR13 (proline rich 13)

Weak evidence from HITS-CLIP, PMID 24906430 (2):
- BNC2 (basonuclin zinc finger protein 2)
- DARS2 (aspartyl-tRNA synthetase 2, mitochondrial)

Weak evidence from HITS-CLIP, PMID 27418678 (1):
SLC1A5

Weak evidence from HITS-CLIP, PMID 28735896 (1):
ZBTB34

Weak evidence from PAR-CLIP, HITS-CLIP, PMID 21572407 (1):
- RUNX1T1 (RUNX1 partner transcriptional co-repressor 1)

Weak evidence from PAR-CLIP, PMID 20371350 (10):
- CRKL (CRK like proto-oncogene, adaptor protein)
- DEPDC1B (DEP domain containing 1B)
- FAM229B (family with sequence similarity 229 member B)
- G3BP1 (G3BP stress granule assembly factor 1)
- MYBL1 (MYB proto-oncogene like 1)
- PABPC4L (poly(A) binding protein cytoplasmic 4 like)
- RPS14 (ribosomal protein S14)
- SEPHS1 (selenophosphate synthetase 1)
- ZNF544 (zinc finger protein 544)
- ZNF625 (zinc finger protein 625)

Weak evidence from PAR-CLIP, PMID 21572407 (12):
AHI1, ARC, DSN1, ETS2, FBXO28, FHIP2A, MYLIP, PLEKHA6, TMEM170A, TRIM33, WDR26, YIPF6

Weak evidence from PAR-CLIP, PMID 22012620 (8):
- IPO7 (importin 7)
- PIWIL2 (piwi like RNA-mediated gene silencing 2)
- SLC9A7 (solute carrier family 9 member A7)
- SOX11 (SRY-box transcription factor 11)
- TMC7 (transmembrane channel like 7)
- TRUB1 (TruB pseudouridine synthase family member 1)
- TXNL1 (thioredoxin like 1)
- ZNF772 (zinc finger protein 772)

Weak evidence from PAR-CLIP, PMID 22100165 (5):
MOB3B NUFIP2 ZNF354C HOXA1 UBASH3B

Weak evidence from PAR-CLIP, PMID 22291592 (1):
- POLI (DNA polymerase iota)

Weak evidence from PAR-CLIP, PMID 23446348 (16):
- ZNF460 (zinc finger protein 460)
- ATP13A3 (ATPase 13A3)
- KPNA3 (karyopherin subunit alpha 3)
- ZFAND5 (zinc finger AN1-type containing 5)
- TCF23 (transcription factor 23)
- QKI (QKI, KH domain containing RNA binding)
- ERCC4 (ERCC excision repair 4, endonuclease catalytic subunit)
- ZNF117 (zinc finger protein 117)
- ZNF134 (zinc finger protein 134)
- KLHL15 (kelch like family member 15)
- OTX1 (orthodenticle homeobox 1)
- NUP54 (nucleoporin 54)
- PIK3R1 (phosphoinositide-3-kinase regulatory subunit 1)
- MTPAP (mitochondrial poly(A) polymerase)
- GSG1 (germ cell associated 1)
- UBXN2B (UBX domain protein 2B)

Weak evidence from PAR-CLIP, PMID 23592263 (12):
ZNF138 NT5C1B MAP3K9 VAV3 DDX4 PATL1 MGRN1 CDKN1B DDX3X PTPRB TRPV2 NT5C1B-RDH14

Weak evidence from PAR-CLIP, PMID 23708386 (1):
RASSF2

Weak evidence from PAR-CLIP, PMID 26701625 (1):
APLP2

Weak evidence from PAR-CLIP, PMID 27292025 (1):
- C15orf40 (chromosome 15 open reading frame 40)

Weak evidence from qRT-PCR, PMID 28260062 (2):
SOCS3, RPS6KB1

microRNA: hsa-miR-455-5p
